A drug

[Properties]
  Formula: C20H23NO
  Exact mass: 293.1780
  Mol weight: 293.40

[Efficacy]
  Antidepressant

[Targets]
  SLC6A4 (HTT)
  SLC6A2 (NAT1)

[Pathways of the targets]
  Synaptic vesicle cycle (hsa04721)
  Serotonergic synapse (hsa04726)

This drug is Amitriptylinoxide (INN).
KEGG drug D07449

[Classification]
  Target-based classification of drugs > Transporters > Solute carrier family > SLC6 > SLC6A2 (NAT1)
  Target-based classification of drugs > Transporters > Solute carrier family > SLC6 > SLC6A4 (HTT)

[Comment]
  Tricyclic antidepressants

[Cross-references]
  CAS: 4317-14-0
  PubChem: 51091780
  LigandBox: D07449
  J-GLOBAL: J9.621K
